Organism: Streptococcus uberis 0140J
Source: RegPrecise 3
Regulator type: Transcription factor
Regulation mode: repressor (activator)
Size: 5 genes in 4 operons
Method: comparative genomics reconstruction; positions are relative to the first gene's start codon

Regulated operons:
Operon cysK
  Site: ATGATAAGCCTTTCCTATCAC at -104 (score 5.1)
  cysK (SUB1379): Cysteine synthase (EC 2.5.1.47)
Operon tcyB-tcyC
  Site: GTGATAGGCTTTAACTATTGC at -80 (score 4.8)
  tcyB (SUB1415): Cystine ABC transporter, permease protein
  tcyC (SUB1414): Cystine ABC transporter, ATP-binding protein
Operon tcyA
  Sites: GTCATATAAATAGCTAATTAC at -98 (score 4.5); TTGATAGAAAAATGGTATTAT at -76 (score 4.2)
  tcyA (SUB1416): Cystine ABC transporter, substrate-binding protein
Operon gshT
  Sites: GTGATAGAGAACTATTATCAT at -93 (score 4.9); GCGATAGTGAATCACTATTAG at -71 (score 4.2)
  gshT (SUB0365): Predicted glutathione ABC transporter, substrate-binding protein

Regulon: CmbR regulon
Biological process: Cysteine metabolism
Effector: O-acetyl-L-serine
Regulator family: LysR
Regulator locus tag: SUB0728
Regulog: CmbR - Streptococcaceae
